Calcium
unclassified Rodentia, Comparative Toxicogenomics Database, MeSH D002118

Interactions in context:
- GRK6 protein inhibits the reaction [[IL1B protein co-treated with TRPV1 protein] promotes the reaction [Capsaicin results in increased abundance of Calcium]] (PMID 18687398)
- [IL1B protein co-treated with TRPV1 protein] promotes the reaction [Capsaicin results in increased abundance of Calcium] (PMID 18687398)
